alclofenac
Homo sapiens, Comparative Toxicogenomics Database, MeSH C084615

Alclofenac results in decreased expression of protein:
- CRP, HP (PMID 241598)

Interactions in context:
- alclofenac inhibits the reaction [UGT2B7 protein results in increased chemical synthesis of aldosterone 18-glucuronide] (PMID 19740398)
- alclofenac inhibits the reaction [UGT2B7 protein results in increased glucuronidation of Aldosterone] (PMID 19740398)
